Reaction: L-Arabinans (MNXM732049) + H2O (WATER) = 1-5-L-Arabinooligosaccharides (MNXM741622)
Not balanced or not checked.

The same reaction in each source database:
- ModelSEED: H2O + L-Arabinans = 1-5-L-Arabinooligosaccharides

Names: 5-alpha-L-arabinan 5-alpha-L-arabinanohydrolase; 1,5-alpha-L-arabinan 1,5-alpha-L-arabinanohydrolase; 3.2.1.99-RXN.c; arabinan endo-1,5-alpha-L-arabinanase; arabinan endo-1,5-alpha-L-arabinosidase (misleading); endo-1,5-alpha-L-arabinanase; endo-alpha-1,5-arabanase; endo-arabanase; 3.2.1.99-RXN.e; arabinan endo-1,5-alpha-L-arabinosidase
EC numbers: 3.2.1.99 (arabinan endo-1,5-alpha-L-arabinosidase)
Source identifiers: ModelSEED rxn18012, ModelSEED rxn18013
MetaNetX MNXR174393
